GINsim logical model, repository ozlembahar/devo-logic: Oct25_neuroecto_S2markers


Species
- Hh: levels 0-1; fixed
- Patched: symbol Ptc; levels 0-1. ﻿Hidalgo, A. and Ingham, P. (1990). Cell patterning in the Drosophila segment: spatial regulation of the segment polarity gene patched. Development 110, 291-301   In the embryo, the distribution of Hh is regulated by the receptor Patched (Ptc).  In the absence of Hh binding, Ptc suppresses the function of Smoothened (Smo) (Taipale et al., 2002).  ﻿Although Ptc represses gsb expression in row 4 cells, this regulatory interaction is absent in row 5 cells and both genes are expressed.  ﻿Although Ptc represses gsbexpression in row 4 cells, this regulatory interaction is absent in row 5 cells and b
- Smo: levels 0-1
- Pka: levels 0-1
- Ci: symbol Ci_act; levels 0-1. Cubitus interruptus (Ci) is the downstream transcription factor of Hh signalling (Hosono et al., 2003).  Ci exists in an activatory and an inhbitory forms.  Th node Ci here represents the activatory form. Hh signalling prmotes promotes the development of VM and FB via Ci (Azpiazu et al., 1996 ; Reichmann et al.,1998).
- Ci: symbol Ci_rep; levels 0-1. Cubitus interruptus (Ci) is the downstream transcription factor of Hh signalling (Hosono et al., 2003).  Ci exists in an activatory and an inhbitory forms.  Th node Ci here represents the activatory form. Hh signalling prmotes promotes the development of VM and FB via Ci (Azpiazu et al., 1996 ; Reichmann et al.,1998).
- Wg: levels 0-1; fixed
- Fz: levels 0-1
- Arm: levels 0-1
- Pan: levels 0-1
- Epidermal growth factor receptor: symbol Egfr; levels 0-1; fixed. DER (Drosophila Epidermal growth factor Receptor homolog), has been shown to fulfill multiple roles during  development. In the embryo, it plays a role in the establishment of ventral ectodermal fates and differentiation of the midline glial cells (Raz and Shilo, 1991, 1992), Malpighian tubule development (Baumann and Skaer, 1993), germ-band retraction, and head development (Schejter and Shilo, 1989; Clifford and Schiipbach 1990).  During imaginal disc development, DER was shown to be essential for the proliferation of disc cells (Clifford and  Schfpbach, 1990), vein and bristle formation in t
- Rolled or MAPK, dpERK: symbol Rl; levels 0-1. Rolled (RL) is essential to the proper functioning of the RAS signalling pathway. After phosphorylation by  DSOR1 and translocation in the nucleus, RL phosphorylates PNT, enabling it to activate pathway target genes.   Cells with a loss of function in rolled, as expected, produce the same cell-death phenotype as seen in an EGF loss of function [43]
- Pointed: symbol Pnt; levels 0-1
- pGro: levels 0-1
- Gro: levels 0-1
- wg: levels 0-1. ﻿Li, X,, and Nol], M. (2993). Role of the goosebezry gene in Drosw~hila ernbryos: Maintenance of wiug/es's expression by a wingles.~-gooseb¢r±y autoregulatory loop. EMBO [ 12, 4499-- 4509.
- en: levels 0-1
- hh: levels 0-1. Hh plays role in delimination of row 6 NBs.()
- gsb: levels 0-1. ﻿Although Ptc represses gsbexpression in row 4 cells, this regulatory interaction is absent in row 5 cells and both genes are expressed (Bhat,1999)  ﻿hat NB 7-3 formation, as opposed to formation of NB 6-4, requires the absence of Gsb, which is inhibited by Nkd function.  ﻿Embryos lacking gooseberry func- tion have a transformation of row 5 into row 3 neuroec- toderm and neuroblast identity, whereas misexpression of gooseberry results in the converse row 3 to row 5 transformation (Zhang et al. 1994; Skeath et al. 1995).  ﻿wg is known to depend on prd in the odd-numhered stripes, whereas it dep
- vnd: levels 0-1. ﻿﻿vnd begins to exert its influence on Nb specification as early as the proneural cluster ﻿stage as, in addition to activation of AS-C (Skeath et al. 1994), it also controls activation of two other genes, hkb and svp, in the proneural clusters.   We find that in vnd embryos, intermediate column markers are ectopically expressed in the ventral column. Ind is detected in both ventral and intermediate column neuroectoderm (Fig. 3B; Table 1) and neuroblasts (Fig. 3E; Table 1), although because some ventral neuroblasts do not form in vnd embryos, the intermediate column neu- roblasts often shift to
- ind: levels 0-1
- msh: levels 0-1. ﻿where the msh domain is patterned due to repression of dpp  Transient: The initial msh expression in the dorsal neuroectoderm was transient and largely disappeared by late stage 9  ﻿Strong repression of ind in dorsal neuro- ectodermal cells near the epidermal source of Dpp relieves Ind-dependent repression ofmsh in adorsal-most stripe ofneuroectodermal cells. Con- sistent with these genetic findings, biochemical studies have identified SEs mediating BMP re- pression in cis-regulatory modules (CRMs) of the msh versus ind genes. Mad/Med/Shn complexes bind with higher affinity to an SE site in t
- svp: levels 0-1. ﻿vnd controls activation of two other genes, hkb and svp, in the proneural clusters doi:10.1101/gad.12.22.3613Genes & Dev. 1998. 12: 3613-3624Cold Spring Harbor Laboratory Press ﻿normal svp expression is lacking in the mutant in the ventral proneural cluster c5-2 (A,B), also lacking is a svp- expressing Nb 5-2 (C,D); at stage 10, all the svp-expressing ventral Nbs 4-1, 5-2, and 7-1 are missing (E,F).
- ac: levels 0-1. ﻿﻿﻿﻿Arm and dTcf regulate the transcriptional activation of numerous target genes [3,8,9] (https://doi.org/10.1371/journal.pone.0003893)  Achaete (Ac) is repressed in the neurecto- derm and neuroblasts by Ind. We find that the ac protein is first expressed in a segmentally repeating pattern of clusters of 5-7 ectodermal cells arranged in columns along the ventral neuroectoderm. Even though 5-7 cells initially express ac protein only one, the NB, retains ac protein expression, while the other cells rapidly lose ac protein expression.    Genetic interaction and molecular experiments indicate tha
- hkb: levels 0-1. vnd controls activation of two other genes, hkb and svp, in the proneural clusters  ﻿Hh | Wg : Row 5 expression of hkb (just anterior to the Hh domain) is virtually unaffected by loss of hh.  This domain of expression is also normal in wg embryos, despite high levels of Wg in row 5.  hkb expression in row 5 is missing in embryos doubly mutant for wg and hh.  Wg and Hh are both able to activate hkb in this region, most likely via different pathways    The hkb gene is expressed in eight NBs from rows 1, 2, 4, 5, and 7, and earlier in the corresponding neuroectodermal cells (McDonald and Doe 1997
- NB7_1: levels 0-1. ﻿Targeted ectopic expression of Vnd promotes ventral-like fates in intermediate and dorsal Nbs and in their progeny
- NB7_4: levels 0-1. Beginning at stage 10, msh expression was re-initiated in many dorsal S3-S5 NBs and their putative neuroectodermal proneural clusters
- NB5_6: levels 0-1
- NB5_3: levels 0-1. ﻿Loss of ind function results in loss of intermediate-column neuroblasts and intermediate-column-derived neurons
- NB5_2: levels 0-1
- NB4_2: levels 0-1
- NB3_5: levels 0-1
- slp: levels 0-1. https://journals.biologists.com/dev/article/127/3/655/41081/Sloppy-paired-acts-as-the-downstream-target-of

Logical rules
- Patched: level 1 if not Hh; otherwise 0
   inputs: Hh (inhibits)
   PMID 12192414
- Smo: level 1 if not Ptc; otherwise 0
   inputs: Patched (inhibits)
- Pka: level 1 if not Smo; otherwise 0
   inputs: Smo (inhibits)
- Ci (Ci_act): level 1 if Smo and not en; otherwise 0
   inputs: en (inhibits), Smo (activates)
   PMID 8985186, PMID 9435291
- Ci (Ci_rep): level 1 if Pka and not en; otherwise 0
   inputs: Pka (activates), en (inhibits)
   PMID 8985186, PMID 9435291
- Fz: level 1 if Wg; otherwise 0
   inputs: Wg (activates)
- Arm: level 1 if Fz; otherwise 0
   inputs: Fz (activates)
- Pan: level 1 if Arm; otherwise 0
   inputs: Arm (activates)
- Rolled or MAPK, dpERK: level 1 if Egfr; otherwise 0
   inputs: Epidermal growth factor receptor (activates)
   PMID 16600911
- Pointed: level 1 if Rl; otherwise 0
   inputs: Rolled or MAPK, dpERK (activates)
- pGro: level 1 if Rl or pGro; otherwise 0
   inputs: Rolled or MAPK, dpERK (activates), pGro (activates)
- Gro: level 1 if not pGro; otherwise 0
   inputs: pGro (inhibits)
- wg: level 1 if (Ci_act or gsb) and not Ci_rep; otherwise 0
   inputs: Ci (Ci_act) (activates), gsb (activates), Ci (Ci_rep) (inhibits)
- en: level 1 if Pan; otherwise 0
   inputs: Pan (activates)
- hh: level 1 if en and not Ci_rep; otherwise 0
   inputs: en (activates), Ci (Ci_rep) (inhibits)
- gsb: level 1 if wg and not Ptc; otherwise 0
   inputs: Patched (inhibits), wg (activates)
- vnd: level 1 if Pnt and not ind; otherwise 0
   inputs: ind (inhibits), Pointed (activates)
- ind: level 1 if not vnd and not Gro; otherwise 0
   inputs: Gro (inhibits), vnd (inhibits)
- msh: level 1 if not vnd and not ind; otherwise 0
   inputs: ind (inhibits), vnd (inhibits)
- svp: level 1 if vnd; otherwise 0
   inputs: vnd (activates)
- ac: level 1 if not ind and (vnd or Arm); otherwise 0
   inputs: ind (inhibits), Arm (activates), vnd (activates)
- hkb: level 1 if (wg or hh or vnd) and not en; otherwise 0
   inputs: en (inhibits), hh (activates), wg (activates), vnd (activates)
- NB7_1: level 1 if en and vnd and gsb and ac; otherwise 0
   inputs: en (activates), gsb (activates), svp (activates), vnd (activates), ac (activates)
- NB7_4: level 1 if en and msh and svp; otherwise 0
   inputs: en (activates), svp (activates), msh (activates)
- NB5_6: level 1 if wg and gsb; otherwise 0
   inputs: gsb (activates), wg (activates)
- NB5_3: level 1 if wg and ind and gsb; otherwise 0
   inputs: ind (activates), gsb (activates), wg (activates)
- NB5_2: level 1 if wg and vnd and gsb and svp; otherwise 0
   inputs: gsb (activates), wg (activates), svp (activates), vnd (activates)
- NB4_2: level 1 if hkb and ind and slp; otherwise 0
   inputs: ind (activates), slp (activates), hkb (activates)
- NB3_5: level 1 if ac; otherwise 0
   inputs: ac (activates)
- slp: level 1 if not gsb and Pan; otherwise 0
   inputs: gsb (inhibits), Pan (activates)